beta-D-Ribf-(1->4)-beta-D-GlcA-(1->4)-alpha-D-Gal-(1->6)-alpha-D-Man-(1->2)-alpha-D-Man-(1->3)-alpha-D-GalNAc-PP-Und (cpd47242) in ModelSEED biochemistry

formula C92H148NO37P2, charge -3, mass 1922.113; SMILES CC(=O)N[C@H]1[C@@H](OP(=O)([O-])OP(=O)([O-])OC/C=C(/C)CC/C=C(/C)CC/C=C(/C)CC/C=C(/C)CC/C=C(/C)CC/C=C(/C)CC/C=C(/C)CC/C=C(/C)CC/C=C(\C)CC/C=C(\C)CCC=C(C)C)O[C@H](CO)[C@H](O)[C@@H]1O[C@H]1O[C@H](CO)[C@@H](O)[C@H](O)[C@@H]1O[C@H]1O[C@H](CO[C@H]2O[C@H](CO)[C@H](O[C@@H]3O[C@H](C(=O)[O-])[C@@H](O[C@H]4O[C@H](CO)[C@@H](O)[C@H]4O)[C@H](O)[C@H]3O)[C@H](O)[C@H]2O)[C@@H](O)[C@H](O)[C@@H]1O; InChIKey UXFIBSSPVHSDKU-QMQBKLQHSA-K

Synonyms: beta-D-ribofuranosyl-(1->4)-beta-D-glucuronosyl-(1->4)-alpha-D-galactopyranosyl-(1->6)-alpha-D-mannopyranosyl-(1->3)-alpha-D-mannopyranosyl-(1->3)-N-acetyl-alpha-D-galactosaminyldiphospho-ditrans,octacis-undecaprenol

MetaCyc CPD-24155

Formed in:
- an NDP-D-ribose + beta-D-GlcA-(1->4)-alpha-D-Gal-(1->6)-alpha-D-Man-(1->2)-alpha-D-Man-(1->3)-alpha-D-GalNAc-PP-Und <=> Nucleoside-Diphosphates + beta-D-Ribf-(1->4)-beta-D-GlcA-(1->4)-alpha-D-Gal-(1->6)-alpha-D-Man-(1->2)-alpha-D-Man-(1->3)-alpha-D-GalNAc-PP-Und (rxn58778)
- H+ [outside] + beta-D-Ribf-(1->4)-beta-D-GlcA-(1->4)-alpha-D-Gal-(1->6)-alpha-D-Man-(1->2)-alpha-D-Man-(1->3)-alpha-D-GalNAc-PP-Und [inside] <=> H+ [inside] + beta-D-Ribf-(1->4)-beta-D-GlcA-(1->4)-alpha-D-Gal-(1->6)-alpha-D-Man-(1->2)-alpha-D-Man-(1->3)-alpha-D-GalNAc-PP-Und [outside] (rxn59354)
Consumed in:
- 2 beta-D-Ribf-(1->4)-beta-D-GlcA-(1->4)-alpha-D-Gal-(1->6)-alpha-D-Man-(1->2)-alpha-D-Man-(1->3)-alpha-D-GalNAc-PP-Und <=> H+ + Bactoprenyl diphosphate + Escherichia coli serotype O:183 O antigen (rxn59695)